Pathway figure: A proposed model of CymR-based oxidation stress sensing, response, and virulence regulation in S
Paper: Staphylococcus aureus CymR Is a New Thiol-based Oxidation-sensing Regulator of Stress Resistance and Oxidative Response. Quanjiang Ji, et al. J Biol Chem. 2012 Jun 15;287(25):21102-21109. PMC3375533, F5

Caption: A proposed model of CymR-based oxidation stress sensing, response, and virulence regulation in S. aureus. When S. aureus is exposed to ROS, the redox potential equilibrium will be disrupted. Meanwhile, CymR senses the oxidative stress through oxidation of the active cysteine and then dissociates from DNA, which may activate two distinct pathways: cysteine biosynthesis/ROS detoxification pathway and the virulence regulation pathway. In the cysteine biosynthesis and ROS detoxification pathway, mccAB, tcyP, cysM, and other genes with similar functions are induced and restore the redox equilibrium in cytoplasm. In the virulence regulation pathway, upon sensing oxidative stress by CymR, S. aureus may turn down its virulence gene expression and convert itself into a form more resistant to host killing.
